# LicR regulon

Organism: Oceanobacillus iheyensis HTE831
Source: RegPrecise 3
Regulator type: Transcription factor
Regulation mode: activator
Size: 5 genes in 1 operons
Method: comparative genomics reconstruction; positions are relative to the first gene's start codon

Regulated operons:
Operon licB-licC-licA-licH-OB2764
  Site: TTTTCCGTTACACAGCGGAAA at -97 (score 5.7)
  licB (OB2760): PTS system, beta-glucosides-specific IIB component (EC 2.7.1.69); PTS system, cellobiose-specific IIB component (EC 2.7.1.69)
  licC (OB2761): PTS system, beta-glucosides-specific IIC component (EC 2.7.1.69)
  licA (OB2762): PTS system, beta-glucosides-specific IIA component (EC 2.7.1.69)
  licH (OB2763): 6-phospho-beta-glucosidase (EC 3.2.1.86)
  OB2764: Transcriptional antiterminator of lichenan operon, BglG family

Biological process: Beta-glucosides utilization
Effector: HPr, phosphocarrier protein; LicB, lichenan-specific enzyme IIB PTS component
Regulator family: BglG
Regulator locus tag: OB2764
Regulog: LicR - Bacillales
